Regulator: GPT2
Type: protein
Organism: Homo sapiens
Identifier: Q8TD30
Protein name: Alanine aminotransferase 2

Targets:
- GPT2 up-regulates the quantity of 2-oxoglutarate(2-) (small molecule) by chemical modification. PMID 11863375
- GPT2 down-regulates the quantity of glutamic acid (small molecule) by chemical modification. PMID 11863375